EC 1.1.5.5: alcohol dehydrogenase (quinone) (BRENDA) (part 2 of 4)
Reaction: ethanol + ubiquinone = acetaldehyde + ubiquinol

Protein in Gluconobacter oxydans: studied in [Chen 1999, Toyama 2004]; constitutive enzyme [Matsushita 2008]; genes adhA and adhB, encoding the two subunits; genes adhA, adhB, and adhS, encoding the three subunits [Yakushi 2010]
Natural substrates and products in Gluconobacter oxydans: ethanol + ubiquinone -> acetaldehyde + ubiquinol (the enzyme is required for the non-energy producing, cyanide-insensitive bypass oxidase activity) [Matsushita 2008]; ethanol + ubiquinone -> acetaldehyde + ubiquinol [Yakushi 2010]; broad substrate specificity of PQQ-ADH [Yakushi 2010]; broad substrate specificity of PQQ-ADH. The organism shows enantiospecific oxidation of alcoholic compounds, e.g. oxidation of prochiral compound 2-methylpropane-1,3-diol to (R)-beta-hydroxyisobutyric acid with 83% enantiomeric excess [Yakushi 2010]
Substrates and products in Gluconobacter oxydans: the quinohemoprotein is able to oxidize alcohols, structure-function relationship, overview [Toyama 2004]; ethanol + pyrroloquinoline quinone <=> acetaldehyde + pyrroloquinoline quinol [Matsushita 2008]; ethanol + ubiquinone -> acetaldehyde + ubiquinol (electron transfer mechanism, intramolecular transfer of electrons from pyrroloquinoline quinone to ubiquinone and the quinone binding sites, overview) [Matsushita 2008]
Cofactors in Gluconobacter oxydans: cytochrome [Chen 1999]; heme (4 molecules per enzyme molecule) [Chen 1999]; pyrroloquinoline quinone (dependent on, 1 molecule per enzyme molecule) [Chen 1999]; heme c (type III ADH is a quinohemoprotein able to oxidize alcohols) [Toyama 2004]; pyrroloquinoline quinone (PQQ, type III ADH is a quinohemoprotein able to oxidize alcohols, PQQ binding structure and electron transfer reaction, overview) [Toyama 2004]; heme c (four heme c per enzyme involved in electron transfer for ubiquinone reduction and ubiquinol oxidation) [Matsushita 2008]; pyrroloquinoline quinone (PQQ, active in electron transfer, a tightly bound ubiquinone functions in the ubiquinone reaction sites of quinoprotein alcohol dehydrogenase. The enzyme possesses distinct quinone oxidation, reduction and high affinity binding sites, analysis, overview) [Matsushita 2008]; ubiquinone (the enzyme has a high affinity ubiquinone binding site besides low-affinity ubiquinone reduction and ubiquinol oxidation sites. The bound ubiquinone in the ubiquinol site is involved in the electron transfer between heme c moieties and bulk ubiquinone or ubiquinol in the low affinity sites) [Matsushita 2008]; pyrroloquinoline quinone [Yakushi 2010]
Metals and ions in Gluconobacter oxydans: Ca2+ [Chen 1999]
Inhibitors (-) in Gluconobacter oxydans: 2,6-dichloro-4-dicyanovinylphenol (i.e. PC-16, competitive quinone reduction inhibition mode, the inhibitor binds to the low affinity quinone binding site(S) QN and/or QL of quinone-bound ADH, overview) [Matsushita 2008]; antimycin A (inhibits Q2H2 oxidation and Q reduction) [Matsushita 2008]; Triton X-100 [Matsushita 2008]
Ki in Gluconobacter oxydans: inhibition kinetics [Matsushita 2008]
KM in Gluconobacter oxydans: quinone reduction kinetics, overview [Matsushita 2008]; 0.0035 mM for pyrroloquinoline quinone (pH 5.0, 25°C, quinone-bound enzyme, in presence of N-dodecyl-beta-D-maltoside) [Matsushita 2008]; 0.0035 mM for pyrroloquinoline quinone (ubiquinone-bound enzyme, in the presence of dodecylmaltoside, at pH 5.0 and 25°C) [Matsushita 2008]; 0.0064 mM for pyrroloquinoline quinone (pH 5.0, 25°C, quinone-free enzyme, in presence of N-dodecyl-beta-D-maltoside) [Matsushita 2008]; 0.0064 mM for pyrroloquinoline quinone (Ubiquinone-free enzyme, in the presence of dodecylmaltoside, at pH 5.0 and 25°C) [Matsushita 2008]; 0.0117 mM for pyrroloquinoline quinone (pH 5.0, 25°C, quinone-free enzyme, in presence of Triton X-100) [Matsushita 2008]; 0.0117 mM for pyrroloquinoline quinone (Triton X-100-purified enzyme, without bound ubiquinone, at pH 5.0 and 25°C) [Matsushita 2008]
Function in Gluconobacter oxydans: metabolism (ethanol is oxidized to acetic acid by a sequential action of PQQ-ADH and membrane-bound aldehyde dehydrogenase, EC 1.1.1.2, reducing ubiquinone in the cytoplasmic membrane, overview) [Yakushi 2010]; physiological function (PQQ-ADH functions as the primary dehydrogenase in the ethanol oxidation respiratory chain) [Yakushi 2010]; physiological function (PQQ-ADH functions as the primary dehydrogenase in the ethanol oxidation respiratory chain. The PQQ-ADH has a central role in vinegar production by the organism) [Yakushi 2010]
Localisation in Gluconobacter oxydans: membrane (associated, ADH-GS) [Chen 1999]; membrane [Toyama 2004]; membrane (bound) [Matsushita 2008]; the subunit III exists freely in the periplasmic space besides in the PQQ-ADH complex on the cytoplasmic membrane [Yakushi 2010]
Subunits in Gluconobacter oxydans: trimer (heterotrimer with unequal numers of heme groups, overview) [Chen 1999]; structure-function relationship, overview [Toyama 2004]; trimer (1 * 71000, subunit I, + 1 * 44000, subunit II, SDS-PAGE) [Yakushi 2010]; trimer (1 * 85000, subunit I, + 1 * 49000, subunit II, + 1 * 14000, subunit III, SDS-PAGE) [Yakushi 2010]
Molecular weight in Gluconobacter oxydans: 14000 Da (1 * 85000, subunit I, + 1 * 49000, subunit II, + 1 * 14000, subunit III, SDS-PAGE) [Yakushi 2010]; 44000 Da (1 * 71000, subunit I, + 1 * 44000, subunit II, SDS-PAGE) [Yakushi 2010]; 49000 Da (1 * 85000, subunit I, + 1 * 49000, subunit II, + 1 * 14000, subunit III, SDS-PAGE) [Yakushi 2010]; 71000 Da (1 * 71000, subunit I, + 1 * 44000, subunit II, SDS-PAGE) [Yakushi 2010]; 85000 Da (1 * 85000, subunit I, + 1 * 49000, subunit II, + 1 * 14000, subunit III, SDS-PAGE) [Yakushi 2010]
pH optimum in Gluconobacter oxydans: 5 (assay at) [Matsushita 2008]
pH range in Gluconobacter oxydans: 3.5-7 [Matsushita 2008]
Temperature optimum in Gluconobacter oxydans: 25 °C (assay at) [Matsushita 2008]
Crystal structure in Gluconobacter oxydans: ADH-GS, 10 mg/ml protein in 100 mM sodium acetate buffer, pH 4.5, 0.34 mM n-dodecyl-beta-D-maltoside or 0.16 mM C12E8 and either 150 mM ammonium sulfate/6% PEG 3350 or 1.3 M ammonium sulfate only, with or without 2 mM Ca2+, X-ray diffraction structure determination and analysis at 3.0-5.0 A resolution, heavy atom labeling [Chen 1999]
Cloning in Gluconobacter oxydans: sequence comparisons, phylogenetic tree [Toyama 2004]
Purification in Gluconobacter oxydans: quinone-bound and quinone-free native enzyme from membranes, purification of an active enzyme is successful with N-dodecyl beta-D-maltoside, but not with Triton X-100 [Matsushita 2008]
Application in Gluconobacter oxydans: applications of PQQ-ADH in bioelectrocatalyst for biosensors and biofuel cells, amperometric determination of ethanol is a potential application for the PQQ-ADH electrode, overview [Yakushi 2010]; applications of PQQ-ADH in bioelectrocatalyst for biosensors and biofuel cells, amperometric determination of ethanol is a potential application for the PQQ-ADH electrode, overview. Development of a DET-based biofuel system by combination of electrodes coated with FAD-dependent fructose dehydrogenase of Gluconobacter sp. as an anode and laccase of mushroom as a cathode [Yakushi 2010]
Names used in Gluconobacter oxydans: ADH-GS [Chen 1999]; the enzyme is a type III ADH [Chen 1999]; quinocytochrome alcohol dehydrogenase GS [Chen 1999]; quinohemoprotein alcohol dehydrogenase [Toyama 2004]; quinoprotein alcohol dehydrogenase [Matsushita 2008]; PQQ-ADH [Yakushi 2010]; pyrroquinoline quinone-dependent alcohol dehydrogenase [Yakushi 2010]

Protein in Pseudomonas aeruginosa: gene PA1982 or exaA [Chattopadhyay 2010]
Natural substrates and products in Pseudomonas aeruginosa: ethanol + ubiquinone -> acetaldehyde + ubiquinol [Chattopadhyay 2010]
Substrates and products in Pseudomonas aeruginosa: 1,3-butandiol + ubiquinone -> ? + ubiquinol (very low activity, 0.94% of the activity with ethanol) [Chattopadhyay 2010]; 1,3-propandiol + ubiquinone -> ? + ubiquinol (15% of the activity with ethanol) [Chattopadhyay 2010]; 1-butanol + ubiquinone -> butanal + ubiquinol (88% of the activity with ethanol) [Chattopadhyay 2010]; 1-hexanol + ubiquinone -> hexanal + ubiquinol (93% of the activity with ethanol) [Chattopadhyay 2010]; 1-octanol + ubiquinone -> octanal + ubiquinol (66% of the activity with ethanol) [Chattopadhyay 2010]; 1-pentanol + ubiquinone -> pentanal + ubiquinol (97% of the activity with ethanol) [Chattopadhyay 2010]; 1-propanol + ubiquinone -> propanal + ubiquinol (90% of the activity with ethanol) [Chattopadhyay 2010]; 2-butanol + ubiquinone -> 2-butanone + ubiquinol (64% of the activity with ethanol) [Chattopadhyay 2010]; 2-propanol + ubiquinone -> acetone + ubiquinol (51% of the activity with ethanol) [Chattopadhyay 2010]; 3-methyl-1-butanol + ubiquinone -> 3-methyl-1-butanal + ubiquinol (48% of the activity with ethanol) [Chattopadhyay 2010]; citral + ubiquinol -> ? + ubiquinone (39% of the activity with ethanol) [Chattopadhyay 2010]; citronellal + ubiquinol -> citronellol + ubiquinone (45% of the activity with ethanol) [Chattopadhyay 2010]; citronellol + ubiquinone -> citronellal + ubiquinol (74% of the activity with ethanol) [Chattopadhyay 2010]; ethanol + ubiquinone -> acetaldehyde + ubiquinol (best substrate) [Chattopadhyay 2010]; geraniol + ubiquinone -> geranial + ubiquinol (37% of the activity with ethanol) [Chattopadhyay 2010]; substrate specificity, assayed with dichlorophenolindophenol and phenazinemethosulfate as electron acceptors, overview [Chattopadhyay 2010]
Cofactors in Pseudomonas aeruginosa: pyrroloquinoline quinone (dependent on, enzyme bound) [Chattopadhyay 2010]
Metals and ions in Pseudomonas aeruginosa: Ca2+ (required) [Chattopadhyay 2010]
KM in Pseudomonas aeruginosa: 0.0038 mM for ethanol (pH 9.0, 30°C) [Chattopadhyay 2010]; 0.0073 mM for citronellol (pH 9.0, 30°C) [Chattopadhyay 2010]; 0.11 mM for geraniol (pH 9.0, 30°C) [Chattopadhyay 2010]; 1.3 mM for citral (pH 9.0, 30°C) [Chattopadhyay 2010]; 2.4 mM for citronellal (pH 9.0, 30°C) [Chattopadhyay 2010]
Specific activity in Pseudomonas aeruginosa: 0.1 µmol/min/mg (purified recombinant enzyme, pH 9.0, 30°C, substrate 1,3-butanediol) [Chattopadhyay 2010]; 1.3 µmol/min/mg (purified recombinant enzyme, pH 9.0, 30°C, substrate 1,3-propandiol) [Chattopadhyay 2010]; 3.1 µmol/min/mg (purified recombinant enzyme, pH 9.0, 30°C, substrate geraniol) [Chattopadhyay 2010]; 3.3 µmol/min/mg (purified recombinant enzyme, pH 9.0, 30°C, substrate citronellal) [Chattopadhyay 2010]; 3.8 µmol/min/mg (purified recombinant enzyme, pH 9.0, 30°C, substrate citral) [Chattopadhyay 2010]; 4 µmol/min/mg (purified recombinant enzyme, pH 9.0, 30°C, substrate 3-methyl-1--butanol) [Chattopadhyay 2010]; 4.4 µmol/min/mg (purified recombinant enzyme, pH 9.0, 30°C, substrate 1-octanol in DMSO) [Chattopadhyay 2010]; 4.4 µmol/min/mg (purified recombinant enzyme, pH 9.0, 30°C, substrate 2-propanol) [Chattopadhyay 2010]; 4.5 µmol/min/mg (purified recombinant enzyme, pH 9.0, 30°C, substrate 1-hexanol in DMSO) [Chattopadhyay 2010]; 5.4 µmol/min/mg (purified recombinant enzyme, pH 9.0, 30°C, substrate 2-butanol) [Chattopadhyay 2010]; 5.6 µmol/min/mg (purified recombinant enzyme, pH 9.0, 30°C, substrate 1-octanol in H2O) [Chattopadhyay 2010]; 6.3 µmol/min/mg (purified recombinant enzyme, pH 9.0, 30°C, substrate citronellol) [Chattopadhyay 2010]; 7.5 µmol/min/mg (purified recombinant enzyme, pH 9.0, 30°C, substrate 1-butanol) [Chattopadhyay 2010]; 7.7 µmol/min/mg (purified recombinant enzyme, pH 9.0, 30°C, substrate 1-propanol) [Chattopadhyay 2010]; 7.9 µmol/min/mg (purified recombinant enzyme, pH 9.0, 30°C, substrate 1-hexanol in H2O) [Chattopadhyay 2010]; 8.2 µmol/min/mg (purified recombinant enzyme, pH 9.0, 30°C, substrate 1-pentanol) [Chattopadhyay 2010]; 8.5 µmol/min/mg (purified recombinant enzyme, pH 9.0, 30°C, substrate ethanol) [Chattopadhyay 2010]
Function in Pseudomonas aeruginosa: malfunction (inactivation of PA1982 by insertion mutagenesis results in inability of the mutant to utilise ethanol and in reduced growth on geraniol. Growth on ethanol is restored by transferring an intact copy of the PA1982 gene into the mutant) [Chattopadhyay 2010]; physiological function (the PQQ-dependent alcohol dehydrogenase of Pseudomonas aeruginosa functions in ethanol metabolism and is involved in catabolism of acyclic terpenes, overview) [Chattopadhyay 2010]
Localisation in Pseudomonas aeruginosa: periplasm [Chattopadhyay 2010]
pH optimum in Pseudomonas aeruginosa: 9 (assay at) [Chattopadhyay 2010]
Temperature optimum in Pseudomonas aeruginosa: 30 °C (assay at) [Chattopadhyay 2010]
Cloning in Pseudomonas aeruginosa: gene exaA, expression of C-terminally His6-tagged enzyme in Escherichia coli strain Rosetta 2 (DE3) pLysS RARE [Chattopadhyay 2010]
Purification in Pseudomonas aeruginosa: recombinant C-terminally His6-tagged enzyme from Escherichia coli strain Rosetta 2 (DE3) pLysS RARE by nickel affinity chromatography [Chattopadhyay 2010]
Names used in Pseudomonas aeruginosa: PQQ-dependent alcohol dehydrogenase [Chattopadhyay 2010]; PQQ-dependent ethanol dehydrogenase [Chattopadhyay 2010]; QEDH [Chattopadhyay 2010]

Protein in Gluconacetobacter diazotrophicus: studied in [Gomez-Manzo 2008, Gomez-Manzo 2010]; genes adhA and adhB, encoding the two subunits [Yakushi 2010]
Natural substrates and products in Gluconacetobacter diazotrophicus: ethanol + ubiquinone -> acetaldehyde + ubiquinol [Yakushi 2010]; broad substrate specificity of PQQ-ADH [Yakushi 2010]
Substrates and products in Gluconacetobacter diazotrophicus: allyl alcohol + ferricyanide -> acrolein + ferricyanide (the best substrate) [Gomez-Manzo 2008]; ethanol + ferricyanide -> acetaldehyde + ferrocyanide (95% of the activity with allyl alcohol) [Gomez-Manzo 2008]; isopropanol + ferricyanide -> propan-2-one + ferrocyanide (18% of the activity with allyl alcohol) [Gomez-Manzo 2008]; methanol + ferricyanide -> formaldehyde + ferrocyanide (9% of the activity with allyl alcohol) [Gomez-Manzo 2008]; no activity with glucose, benzaldehyde, formaldehyde, acetone, sorbitol or glycerol [Gomez-Manzo 2008]; n-butanol + ferricyanide -> butyraldehyde + ferrocyanide (98% of the activity with allyl alcohol) [Gomez-Manzo 2008]; n-propanol + ferricyanide -> propionaldehyde + ferrocyanide (90% of the activity with allyl alcohol) [Gomez-Manzo 2008]; ethanol + ferricyanide -> acetaldehyde + ferrocyanide [Gomez-Manzo 2010]; ethanol + phenazine methosulfate + 2,6-dichlorophenolindophenol -> ? [Gomez-Manzo 2010]
Cofactors in Gluconacetobacter diazotrophicus: cytochrome c (presence of cytochrome c in both subunits) [Gomez-Manzo 2008]; pyrroloquinoline quinone (electrons removed from substrate by alcohol dehydrogenase complex are initially transferred to the pyrroloquinoline quinone centre and further tunnelled across four cytochromes c) [Gomez-Manzo 2008]; cytochrome c (ADH contains 4 c-type cytochromes) [Gomez-Manzo 2010]; heme (ADH is a typical quinohemoprotein) [Gomez-Manzo 2010]; pyrroloquinoline quinone (ADH is a typical quinohemoprotein with one pyrroloquinoline quinone) [Gomez-Manzo 2010]; [2Fe-2S]-center (ADH contains 5.9 Fe2+ and 2.06 acid-labile sulfurs per heterodimer) [Gomez-Manzo 2010]; pyrroloquinoline quinone [Yakushi 2010]
Metals and ions in Gluconacetobacter diazotrophicus: Ca2+ (the enzyme contains one calcium ion which is required for cofactor binding and stabilization of the pyrroloquinoline quinone semiquinone radical) [Gomez-Manzo 2010]
Specific activity in Gluconacetobacter diazotrophicus: 258 µmol/min/mg [Gomez-Manzo 2008]
Function in Gluconacetobacter diazotrophicus: metabolism (ethanol is oxidized to acetic acid by a sequential action of PQQ-ADH and membrane-bound aldehyde dehydrogenase, EC 1.1.1.2, reducing ubiquinone in the cytoplasmic membrane, overview) [Yakushi 2010]; physiological function (PQQ-ADH functions as the primary dehydrogenase in the ethanol oxidation respiratory chain. The PQQ-ADH has a central role in vinegar production by the organism) [Yakushi 2010]
Localisation in Gluconacetobacter diazotrophicus: membrane (bound) [Gomez-Manzo 2008]; membrane [Gomez-Manzo 2010]
Subunits in Gluconacetobacter diazotrophicus: dimer (1 * 71400 + 1 * 43500, SDS-PAGE) [Gomez-Manzo 2008]; heterodimer (1 * 71000 + 1 * 44000, SDS-PAGE) [Gomez-Manzo 2010]; trimer (1 * 71000, subunit I, + 1 * 44000, subunit II, SDS-PAGE) [Yakushi 2010]
Molecular weight in Gluconacetobacter diazotrophicus: 43500 Da (1 * 71400 + 1 * 43500, SDS-PAGE) [Gomez-Manzo 2008]; 71400 Da (1 * 71400 + 1 * 43500, SDS-PAGE) [Gomez-Manzo 2008]; 115000 Da (non-denaturing PAGE) [Gomez-Manzo 2008]; 44000 Da (1 * 71000 + 1 * 44000, SDS-PAGE) [Gomez-Manzo 2010]; 71000 Da (1 * 71000 + 1 * 44000, SDS-PAGE) [Gomez-Manzo 2010]; 44000 Da (1 * 71000, subunit I, + 1 * 44000, subunit II, SDS-PAGE) [Yakushi 2010]; 71000 Da (1 * 71000, subunit I, + 1 * 44000, subunit II, SDS-PAGE) [Yakushi 2010]
pH optimum in Gluconacetobacter diazotrophicus: 6 (substrate: ethanol) [Gomez-Manzo 2008]
pH range in Gluconacetobacter diazotrophicus: 5-7.5 (pH 5.0: about 50% of maximal activity, pH 7.5: about 55% of maximal activity, substrate: ethanol) [Gomez-Manzo 2008]
pI in Gluconacetobacter diazotrophicus: 6.1 (gradient electrophoresis, determined in pH range 3.4-9.0) [Gomez-Manzo 2008]
Thermal stability in Gluconacetobacter diazotrophicus: 40 °C (15 min, 80% loss of activity) [Gomez-Manzo 2008]
Application in Gluconacetobacter diazotrophicus: applications of PQQ-ADH in bioelectrocatalyst for biosensors and biofuel cells, amperometric determination of ethanol is a potential application for the PQQ-ADH electrode, overview [Yakushi 2010]
Names used in Gluconacetobacter diazotrophicus: PQQ-alcohol dehydrogenase [Gomez-Manzo 2008]; ADH [Gomez-Manzo 2010]; quinohemoprotein alcohol dehydrogenase [Gomez-Manzo 2010]; PQQ-ADH [Yakushi 2010]; pyrroquinoline quinone-dependent alcohol dehydrogenase [Yakushi 2010]

Names used in unnamed organism: quinoprotein ethanol dehydrogenase [Keitel 2000, Kay 2006a, Toyama 2004, Schobert 2001]; tetrahydrofurfuryl alcohol dehydrogenase [Zarnt 2001, Toyama 2004]; alcohol dehydrogenase [Jongejan 2003, Oubrie 2002, Toyama 2004]; ADH-IIB [Chen 1999]; quinocytochrome alcohol dehydrogenase IIB [Chen 1999]; pyrroloquinoline quinone-dependent alcohol dehydrogenase (inducible) [Zarnt 1997]; THFA-DH [Zarnt 1997]; ADHIIB [Toyama 2004]; ADHIIG [Toyama 2004]; BOH [Toyama 2004]; GLDH [Toyama 2004]; glycerol dehydrogenase [Toyama 2004]; lupanine hydroxylase (PQQ/heme c) [Toyama 2004]; PEGDH [Toyama 2004]; polyethyleneglycol dehydrogenase [Toyama 2004]; polypropyleneglycol dehydrogenase [Toyama 2004]; polyvinylalcohol dehydrogenase [Toyama 2004]; PPGDH [Toyama 2004]; PVADH [Toyama 2004]; THFADH [Toyama 2004]; type I ADH (PQQ) [Toyama 2004]; type II ADH [Toyama 2004]; type II ADH (PQQ/heme c) [Toyama 2004]; type III ADH (PQQ/heme c /3 hemes c) [Toyama 2004]; vanillyl alcohol dehydrogenase [Toyama 2004]; quinoprotein methanol dehydrogenase [Avezoux 1995, Goodwin 1996, Harris 1993, Blake 1994, Zheng 2001, Ghosh 1995]; quinohemoprotein-cytochrome c complex alcohol dehydrogenase [Frebortova 1998]; Q-bound ADH [Matsushita 2008]; membrane-bound alcohol dehydrogenase [Laurinavicius 2004]; PQQ ADH [Laurinavicius 2004]; PQQ-alcohol dehydrogenase [Laurinavicius 2004]; ADH-1 [Razumiene 2000]; ADH I [Toyama 1995]; ADH IIB [Toyama 1995]; ADH IIG [Toyama 1995]; quinohemoprotein dehydrogenase [Toyama 1995]; pyrroloquinoline quinone-dependent quinoprotein methanol dehydrogenase [Kalyuzhnaya 2008]; MEDH [Xia 2003]; MEDH-PD [Xia 2003]; MDH [Jongejan 2001, Williams 2006]; methanol dehydrogenase [Jongejan 2001, Williams 2006]; quinohemoprotein alcohol dehydrogenase [Jongejan 2001]; PQQ-dependent quinoprotein ethanol dehydrogenase [Schobert 2001]; pyrroloquinoline quinone -dependent quinoprotein ethanol dehydrogenase [Schobert 2001]

Protein in Gluconobacter sp.: studied in [Ramanavicius 1999, Laurinavicius 2004, Razumiene 2000, Aquino Neto 2013, Aquino Neto 2015]
Natural substrates and products in Gluconobacter sp.: acetaldehyde + ubiquinol <=> ethanol + ubiquinone [Aquino Neto 2013]; ethanol + ubiquinone <=> acetaldehyde + ubiquinol [Aquino Neto 2013]; ethanol + ubiquinone -> acetaldehyde + ubiquinol [Aquino Neto 2015]
Substrates and products in Gluconobacter sp.: ethanol + acceptor -> acetaldehyde + reduced acceptor (direct electron-transfer processes between the polypyrrole entrapped quinohemoprotein alcohol dehydrogenase and a platinum electrode take place via the conducting-polymer network, mechanism modelling, overview) [Ramanavicius 1999]
Cofactors in Gluconobacter sp.: heme (eight molecules per enzyme molecule) [Ramanavicius 1999]; pyrroloquinoline quinone (PQQ, two molecules per enzyme molecule) [Ramanavicius 1999]; pyrroloquinoline quinone [Laurinavicius 2004, Razumiene 2000]
Metals and ions in Gluconobacter sp.: Ca2+ (required, stabilizes the pyrroloquinoline quinone in the active site) [Ramanavicius 1999]; Ca2+ [Laurinavicius 2004]
KM in Gluconobacter sp.: kinetic parameters of the enzymatic behavior in solution (photometric data) and electrochemical characteristics of the immobilized enzymes on different electro-active surfaces are compared [Laurinavicius 2004]; 0.153 mM for ethanol (at pH 7.2 and 25°C) [Aquino Neto 2013]; 3.86 mM for acetaldehyde (at pH 7.2 and 25°C) [Aquino Neto 2013]
Specific activity in Gluconobacter sp.: 32.2 µmol/min/mg (purified native enzyme) [Ramanavicius 1999]; 171 U/ml [Laurinavicius 2004]; 25-40 µmol/min/mg (purified enzyme) [Razumiene 2000]
Variants in Gluconobacter sp.: construction of enzyme electrodes containing pyrroloquinoline quinone-dependent alcohol dehydrogenase as a biological component in combination with 4-ferrocenylphenol as an electron transfer mediator between PQQ and a carbon electrode for measurements of ethanol, overview. The biosensor shows the highest response at pH 5.5 and the working potential of 0.3 V, versus AgNAgCl, for ADH [Razumiene 2000]
Subunits in Gluconobacter sp.: dimer [Ramanavicius 1999]; trimer (subunit I contains one PQQ and one heme moiety, subunit II contains three heme moieties, and subunit III is a small protein subunit essential for the enzymatic activity providing electron exchange between PQQ and hemes, overview) [Laurinavicius 2004]; heterotrimer (1 * 80000 + 1 * 50000 + 1 * 15000, SDS-PAGE) [Aquino Neto 2013]
Molecular weight in Gluconobacter sp.: 15000 Da [Aquino Neto 2013]; 50000 Da [Aquino Neto 2013]; 80000 Da [Aquino Neto 2013]; 145000 Da (gel filtration) [Aquino Neto 2013]
pH optimum in Gluconobacter sp.: 6 (assay at) [Ramanavicius 1999]; 7 (assay at) [Razumiene 2000]
Temperature optimum in Gluconobacter sp.: 20 °C (assay at) [Ramanavicius 1999]
Stability in Gluconobacter sp.: 0.1% Triton X-100 stabilizes the enzyme [Ramanavicius 1999]
Purification in Gluconobacter sp.: native enzyme by anion exchange and hydrophobic interaction chromatography, and dialysis against high-viscosity carboxymethyl cellulose as the absorber [Ramanavicius 1999]
Application in Gluconobacter sp.: analysis (construction and evaluation of an ethanol sensor based on the enzyme using direct electron-transfer processes between the polypyrrole entrapped quinohemoprotein alcohol dehydrogenase and a platinum electrode, overview) [Ramanavicius 1999]; analysis (the enzyme can be used in biosensors, method development, overview) [Laurinavicius 2004]
Names used in Gluconobacter sp.: QH-ADH [Ramanavicius 1999]; quinohemoprotein alcohol dehydrogenase [Ramanavicius 1999]; PQQ dependent alcohol dehydrogenase [Laurinavicius 2004]; pyrroloquinoline quinone dependent ADH [Laurinavicius 2004]; pyrroloquinoline quinone dependent alcohol dehydrogenase [Laurinavicius 2004]; PQQ-dependent ADH [Razumiene 2000]; PQQ-dependent alcohol dehydrogenase [Razumiene 2000, Aquino Neto 2015]; pyrroloquinoline quinone-dependent alcohol dehydrogenase [Razumiene 2000, Aquino Neto 2013]; PQQ-ADH [Aquino Neto 2013, Aquino Neto 2015]

Protein in Acidomonas methanolica: studied in [Toyama 2004, Frebortova 1998]; genes adhA, adhB, and adhS, encoding the three subunits [Yakushi 2010]
Natural substrates and products in Acidomonas methanolica: ethanol + ubiquinone-1 -> acetaldehyde + ubiquinol-1 [Frebortova 1998]; ethanol + ubiquinone -> acetaldehyde + ubiquinol [Yakushi 2010]; broad substrate specificity of PQQ-ADH [Yakushi 2010]
Substrates and products in Acidomonas methanolica: the quinohemoprotein is able to oxidize alcohols, structure-function relationship, overview [Toyama 2004]; ethanol + ferricyanide -> acetaldehyde + ferrocyanide (electrons extracted from ethanol at PQQ site are transferred to ubiquinone via heme c in subunit I and two of the three hemes c in subunit II) [Frebortova 1998]; ethanol + ubiquinone-1 -> acetaldehyde + ubiquinol-1 (electrons extracted from ethanol at PQQ site are transferred to ubiquinone via heme c in subunit I and two of the three hemes c in subunit II) [Frebortova 1998]; PQQ-ADH has a Q-1 reductase activity at acidic pH 4.0-5.0 [Yakushi 2010]
Cofactors in Acidomonas methanolica: heme c (type III ADH is a quinohemoprotein able to oxidize alcohols) [Toyama 2004]; pyrroloquinoline quinone (PQQ, type III ADH is a quinohemoprotein able to oxidize alcohols, PQQ binding structure and electron transfer reaction, overview) [Toyama 2004]; heme c (electrons extracted from ethanol at PQQ site are transferred to ubiquinone via heme c in subunit I and two of the three hemes c in subunit II) [Frebortova 1998]; heme c (subunit I contains pyrroloquinoline quinone and heme c, and subunit II contains three heme c components, determination of redox potentials at pH 4.5-7.0) [Frebortova 1998]; pyrroloquinoline quinone (PQQ, subunit I contains pyrroloquinoline quinone and heme c, and subunit II contains three heme c components) [Frebortova 1998]; ubiquinone-1 (electrons extracted from ethanol at PQQ site are transferred to ubiquinone via heme c in subunit I and two of the three hemes c in subunit II) [Frebortova 1998]; heme c [Yakushi 2010]; pyrroloquinoline quinone [Yakushi 2010]
KM in Acidomonas methanolica: 0.025 mM for ferricyanide (isolated subunit I) [Frebortova 1998]
Function in Acidomonas methanolica: metabolism (ethanol is oxidized to acetic acid by a sequential action of PQQ-ADH and membrane-bound aldehyde dehydrogenase, EC 1.1.1.2, reducing Q in the cytoplasmic membrane, overview. Model for the intramolecular electron transport of PQQ-ADH, overvoew) [Yakushi 2010]; physiological function (PQQ-ADH functions as the primary dehydrogenase in the ethanol oxidation respiratory chain. The PQQ-ADH has a central role in vinegar production by the organism) [Yakushi 2010]
Localisation in Acidomonas methanolica: membrane [Toyama 2004]; cytoplasmic membrane [Frebortova 1998]; periplasm (at the side of the cytoplasmic membrane) [Frebortova 1998]; the subunit III exists freely in the periplasmic space besides in the PQQ-ADH complex on the cytoplasmic membrane [Yakushi 2010]
Subunits in Acidomonas methanolica: structure-function relationship, overview [Toyama 2004]; trimer (1 * 80000, subunit I, + 1 * 54000, subunit II, + 1 * 8000, subunit III, SDS-PAGE) [Yakushi 2010]
Molecular weight in Acidomonas methanolica: 8000 Da (1 * 80000, subunit I, + 1 * 54000, subunit II, + 1 * 8000, subunit III, SDS-PAGE) [Yakushi 2010]; 54000 Da (1 * 80000, subunit I, + 1 * 54000, subunit II, + 1 * 8000, subunit III, SDS-PAGE) [Yakushi 2010]; 80000 Da (1 * 80000, subunit I, + 1 * 54000, subunit II, + 1 * 8000, subunit III, SDS-PAGE) [Yakushi 2010]
pH optimum in Acidomonas methanolica: 7 (assay at) [Frebortova 1998]
pH range in Acidomonas methanolica: 4.5-7 [Frebortova 1998]
Temperature optimum in Acidomonas methanolica: 25 °C (assay at) [Frebortova 1998]
Cloning in Acidomonas methanolica: sequence comparisons, phylogenetic tree [Toyama 2004]
Purification in Acidomonas methanolica: purification of subunit I and of subunit II [Frebortova 1998]
Application in Acidomonas methanolica: applications of PQQ-ADH in bioelectrocatalyst for biosensors and biofuel cells, amperometric determination of ethanol is a potential application for the PQQ-ADH electrode, overview [Yakushi 2010]
Names used in Acidomonas methanolica: quinohemoprotein alcohol dehydrogenase [Toyama 2004]; PQQ-ADH [Yakushi 2010]; pyrroquinoline quinone-dependent alcohol dehydrogenase [Yakushi 2010]

References:
[Keitel 2000] Keitel, T.; Diehl, A.; Knaute, T.; Stezowski, J.J.; Höhne, W.; Görisch, H. X-ray structure of the quinoprotein ethanol dehydrogenase from Pseudomonas aeruginosa: basis of substrate specificity (2000), J. Mol. Biol., 297, 961-974.
[Zarnt 2001] Zarnt, G.; Schräder, T.; Andreesen, J.R. Catalytic and molecular properties of the quinohemoprotein tetrahydrofurfuryl alcohol dehydrogenase from Ralstonia eutropha strain Bo (2001), J. Bacteriol., 183, 1954-1960.
[Jongejan 2003] Jongejan, A.; Jongejan, J.A.; Hagen, W.R. Deuterium isotope effect on enantioselectivity in the Comamonas testosteroni quinohemoprotein alcohol dehydrogenase-catalyzed kinetic resolution of rac-2,2-dimethyl-4-hydroxymethyl-1,3-dioxolane, solketal (2003), Biochim. Biophys. Acta, 1647, 297-302.
[Oubrie 2002] Oubrie, A.; Rozeboom, H.J.; Kalk, K.H.; Huizinga, E.G.; Dijkstra, B.W. Crystal structure of quinohemoprotein alcohol dehydrogenase from Comamonas testosteroni: structural basis for substrate oxidation and electron transfer (2002), J. Biol. Chem., 277, 3727-3732.
[Kay 2006a] Kay, C.W.; Mennenga, B.; Goerisch, H.; Bittl, R. Structure of the pyrroloquinoline quinone radical in quinoprotein ethanol dehydrogenase (2006), J. Biol. Chem., 281, 1470-1476.
[Chen 1999] Chen, Z.; Baruch, P.; Mathews, F.S.; Matsushita, K.; Yamashita, T.; Toyama, H.; Adachi, O. Crystallization and preliminary diffraction studies of two quinoprotein alcohol dehydrogenases (ADHs): a soluble monomeric ADH from Pseudomonas putida HK5 (ADH-IIB) and a heterotrimeric membrane-bound ADH from Gluconobacter suboxydans (ADH-GS). (1999), Acta Crystallogr. Sect. D, 55, 1933-1936.
[Ramanavicius 1999] Ramanavicius, A.; Habermuller, K.; Csoeregi, E.; Laurinavicius, V.; Schuhmann, W. Polypyrrole-entrapped quinohemoprotein alcohol dehydrogenase. Evidence for direct electron transfer via conducting-polymer chains (1999), Anal. Chem., 71, 3581-3586.
[Zarnt 1997] Zarnt, G.; Schraeder, T.; Andreesen, J.R. Degradation of tetrahydrofurfuryl alcohol by Ralstonia eutropha is initiated by an inducible pyrroloquinoline quinone-dependent alcohol dehydrogenase (1997), Appl. Environ. Microbiol., 63, 4891-4898.
[Toyama 2004] Toyama, H.; Mathews, F.S.; Adachi, O.; Matsushita, K. Quinohemoprotein alcohol dehydrogenases: structure, function, and physiology (2004), Arch. Biochem. Biophys., 428, 10-21.
[Avezoux 1995] Avezoux, A.; Goodwin, M.G.; Anthony, C. The role of the novel disulphide ring in the active site of the quinoprotein methanol dehydrogenase from Methylobacterium extorquens (1995), Biochem. J., 307, 735-741.
[Goodwin 1996] Goodwin, M.G.; Avezoux, A.; Dales, S.L.; Anthony, C. Reconstitution of the quinoprotein methanol dehydrogenase from inactive Ca(2+)-free enzyme with Ca2+, Sr2+ or Ba2+ (1996), Biochem. J., 319, 839-842.
[Harris 1993] Harris, T.K.; Davidson, V.L. A new kinetic model for the steady-state reactions of the quinoprotein methanol dehydrogenase from Paracoccus denitrificans (1993), Biochemistry, 32, 4362-4368.
[Frebortova 1998] Frebortova, J.; Matsushita, K.; Arata, H.; Adachi, O. Intramolecular electron transport in quinoprotein alcohol dehydrogenase of Acetobacter methanolicus: a redox-titration study (1998), Biochim. Biophys. Acta, 1363, 24-34.
[Matsushita 2008] Matsushita, K.; Kobayashi, Y.; Mizuguchi, M.; Toyama, H.; Adachi, O.; Sakamoto, K.; Miyoshi, H. A tightly bound quinone functions in the ubiquinone reaction sites of quinoprotein alcohol dehydrogenase of an acetic acid bacterium, Gluconobacter suboxydans (2008), Biosci. Biotechnol. Biochem., 72, 2723-2731.
[Laurinavicius 2004] Laurinavicius, V.; Razumiene, J.; Ramanavicius, A.; Ryabov, A.D. Wiring of PQQ-dehydrogenases (2004), Biosens. Bioelectron., 20, 1217-1222.
[Razumiene 2000] Razumiene, J.; Meskys, R.; Gureviciene, V.; Laurinavicius, V.; Reshetova, M.D.; Ryabov, A.D. 4-Ferrocenylphenol as an electron transfer mediator in PQQ-dependent alcohol and glucose dehydrogenase-catalyzed reactions (2000), Electrochem. Commun., 2, 307-311.
[Gomez-Manzo 2008] Gomez-Manzo, S.; Contreras-Zentella, M.; Gonzalez-Valdez, A.; Sosa-Torres, M.; Arreguin-Espinoza, R.; Escamilla-Marvan, E. The PQQ-alcohol dehydrogenase of Gluconacetobacter diazotrophicus (2008), Int. J. Food Microbiol., 125, 71-78.
[Toyama 1995] Toyama, H.; Fujii, A.; Matsushita, K.; Shinagawa, E.; Ameyama, M.; Adachi, O. Three distinct quinoprotein alcohol dehydrogenases are expressed when Pseudomonas putida is grown on different alcohols (1995), J. Bacteriol., 177, 2442-2450.
[Kalyuzhnaya 2008] Kalyuzhnaya, M.G.; Hristova, K.R.; Lidstrom, M.E.; Chistoserdova, L. Characterization of a novel methanol dehydrogenase in representatives of Burkholderiales: implications for environmental detection of methylotrophy and evidence for convergent evolution (2008), J. Bacteriol., 190, 3817-3823.
[Xia 2003] Xia, Z.X.; Dai, W.W.; He, Y.N.; White, S.A.; Mathews, F.S.; Davidson, V.L. X-ray structure of methanol dehydrogenase from Paracoccus denitrificans and molecular modeling of its interactions with cytochrome c-551i (2003), J. Biol. Inorg. Chem., 8, 843-854.
[Jongejan 2001] Jongejan, A.; Jongejan, J.A.; Hagen, W.R. Direct hydride transfer in the reaction mechanism of quinoprotein alcohol dehydrogenases: a quantum mechanical investigation (2001), J. Comput. Chem., 22, 1732-1749.
[Williams 2006] Williams, P.; Coates, L.; Mohammed, F.; Gill, R.; Erskine, P.; Bourgeois, D.; Wood, S.P.; Anthony, C.; Cooper, J.B. The 1.6A X-ray structure of the unusual c-type cytochrome, cytochrome cL, from the methylotrophic bacterium Methylobacterium extorquens (2006), J. Mol. Biol., 357, 151-162.
[Schobert 2001] Schobert, M.; Goerisch, H. A soluble two-component regulatory system controls expression of quinoprotein ethanol dehydrogenase (QEDH) but not expression of cytochrome c(550) of the ethanol-oxidation system in Pseudomonas aeruginosa (2001), Microbiology, 147, 363-372.
[Blake 1994] Blake, C.C.; Ghosh, M.; Harlos, K.; Avezoux, A.; Anthony, C. The active site of methanol dehydrogenase contains a disulphide bridge between adjacent cysteine residues (1994), Nat. Struct. Biol., 1, 102-105.
[Zheng 2001] Zheng, Y.J.; Xia Zx, Y.J.; Chen Zw, Y.J.; Mathews, F.S.; Bruice, T.C. Catalytic mechanism of quinoprotein methanol dehydrogenase: A theoretical and x-ray crystallographic investigation (2001), Proc. Natl. Acad. Sci. USA, 98, 432-434.
[Ghosh 1995] Ghosh, M.; Anthony, C.; Harlos, K.; Goodwin, M.G.; Blake, C. The refined structure of the quinoprotein methanol dehydrogenase from Methylobacterium extorquens at 1.94 A (1995), Structure, 3, 177-187.
[Gomez-Manzo 2010] Gomez-Manzo, S.; Solano-Peralta, A.; Saucedo-Vazquez, J.P.; Escamilla-Marvan, J.E.; Kroneck, P.M.; Sosa-Torres, M.E. The membrane-bound quinohemoprotein alcohol dehydrogenase from Gluconacetobacter diazotrophicus PAL5 carries a [2Fe-2S] cluster (2010), Biochemistry, 49, 2409-2415.
[Yakushi 2010] Yakushi, T.; Matsushita, K. Alcohol dehydrogenase of acetic acid bacteria: structure, mode of action, and applications in biotechnology (2010), Appl. Microbiol. Biotechnol., 86, 1257-1265.
[Aquino Neto 2013] Aquino Neto, S.; Suda, E.; Xu, S.; Meredith, M.; De Andrade, A.; Minteer, S. Direct electron transfer-based bioanodes for ethanol biofuel cells using PQQ-dependent alcohol and aldehyde dehydrogenases (2013), Electrochim. Acta, 87, 323-329.
[Chattopadhyay 2010] Chattopadhyay, A.; Foerster-Fromme, K.; Jendrossek, D. PQQ-dependent alcohol dehydrogenase (QEDH) of Pseudomonas aeruginosa is involved in catabolism of acyclic terpenes (2010), J. Basic Microbiol., 50, 119-124.
[Aquino Neto 2015] Aquino Neto, S.; Hickey, D.P.; Milton, R.D.; De Andrade, A.R.; Minteer, S.D. High current density PQQ-dependent alcohol and aldehyde dehydrogenase bioanodes (2015), Biosens. Bioelectron., 72, 247-254.